Candidate Homo sapiens genes, from OCR of the figure and alias matching: CTNNB1, CCND1, MYC

Caption: Schematic diagram of the Wnt/β-catenin signaling pathway in chronic HCV infection and HCV clearance without (A) or with (B) metformin treatment.
Paper: Additional Inhibition of Wnt/β-Catenin Signaling by Metformin in DAA Treatments as a Novel Therapeutic Strategy for HCV-Infected Patients. Dong Lin, et al. Cells. 2021 Apr;10(4):790. PMC8065725, F6
Pathway figure: Wnt/Beta-catenin signaling pathway in chronic HCV infection and HCV clearance without (A) or with (B) metformin treatment
